MNXR130260: butyrate--acetoacetate CoA-transferase

Reaction: acetoacetyl-CoA + 2-butenoic acid + 3 H(+) = but-2-enoyl-CoA + acetoacetate
Mass and charge balanced.
Compounds:
- acetoacetyl-CoA (MNXM1103802; chebi:57286), C25H36N7O18P3S, charge -4, SMILES CC(=O)CC(=O)SCCNC(=O)CCNC(=O)[C@H](O)C(C)(C)COP(=O)([O-])OP(=O)([O-])OC[C@H]1O[C@@H](N2C=NC3=C2N=CN=C3N)[C@H](O)[C@@H]1OP(=O)([O-])[O-]
- 2-butenoic acid (MNXM1107966; chebi:17217), C4H6O2, charge 0, SMILES CC=CC(=O)O
- H(+) (MNXM1; mnx:PROTON), H, charge 1, SMILES [H+]
- but-2-enoyl-CoA (MNXM1363935; chebi:36926), C25H40N7O17P3S, charge 0, SMILES CC=CC(=O)SCCNC(=O)CCNC(=O)[C@H](O)C(C)(C)COP(=O)(O)OP(=O)(O)OC[C@H]1O[C@@H](N2C=NC3=C2N=CN=C3N)[C@H](O)[C@@H]1OP(=O)(O)O
- acetoacetate (MNXM729595; chebi:13705), C4H5O3, charge -1, SMILES CC(=O)CC(=O)[O-]
EC numbers: 2.8.3.9 (butyrate--acetoacetate CoA-transferase)

The same reaction in each source database:
- SABIO-RK 11109: Acetoacetyl-CoA + 2-Butenoate = Acetoacetate + Crotonoyl-CoA
